PMID:2866578 SEMG1 Hsap
Organism: Homo sapiens
Type: Gene Ontology causal activity model

Activities:
1. extracellular matrix structural constituent, enabled by SEMG1 [PMID 2866578]

Gene products: SEMG1